Pathway figure: Proposed growth-mediated formation pathway of PbI2 and PbI2:Ti3C2Tx films during sequential dynamic spin-coating in a water/ethanol system
Paper: Precursor-Stage
Electronic and Stacking-Coherence
Modulation of Layered PbI2 via In Situ Ti3C2Tx MXene Incorporation. Dagoberto Cabrera-German, et al. ACS Omega. 2026 Jun 19;11(25). PMC13325144, F11

Caption: Proposed growth-mediated formation pathway of PbI2 and PbI2:Ti3C2Tx films during sequential dynamic spin-coating in a water/ethanol system. The schematic compares the pristine PbI2 route and the MXene-containing route. In the pristine route, the R-Pb deposition step promotes Pb-containing surface adsorption on hydroxylated glass, and the subsequent R-I deposition step promotes PbI2 formation. In the MXene-containing route, Ti3C2Tx introduced through the R-I solution may create MXene-derived Ti-rich contact regions that interact with Pb- and I-containing species at the growth front. These local regions modify crystallite organization, stacking-related environments, and near-surface electronic structure while preserving the 2H–PbI2 framework. The schematic represents an interpretation based on the correlated experimental evidence, rather than a direct atomic-scale structural model
